RBMX: innate immunity interactions
Curated in InnateDB. Organism: Homo sapiens.

EEB physically associates with RBMX (physical association). anti bait coimmunoprecipitation, epithelial cell, prostate gland, PMID 24457600
RNF2 (RING1B) physically associates with RBMX (physical association). anti bait coimmunoprecipitation, epithelial cell, prostate gland, PMID 24457600